Reaction: (E. coli O16 antigen)4-core oligosaccharide-lipid A [side 1] = (E. coli O16 antigen)4-core oligosaccharide-lipid A [side 2]
Mass and charge balanced. Transport between compartments.
Compounds:
- (E. coli O16 antigen)4-core oligosaccharide-lipid A (MNXM1372382; metacycM:CPD0-2249), C298H502N6O189P4, charge -10, SMILES CCCCCCCCCCCCCC(=O)O[C@H](CCCCCCCCCCC)CC(=O)O[C@@H]1[C@@H](NC(=O)C[C@@H](CCCCCCCCCCC)OC(=O)CCCCCCCCCCC)[C@H](OC[C@H]2O[C@H](OP(=O)([O-])[O-])[C@H](NC(=O)C[C@H](O)CCCCCCCCCCC)[C@@H](OC(=O)C[C@H](O)CCCCCCCCCCC)[C@@H]2O)O[C@H](CO[C@]2(C(=O)[O-])C[C@@H](O[C@]3(C(=O)[O-])C[C@@H](O)[C@@H](O)[C@@H]([C@H](O)CO)O3)[C@@H](O[C@H]3O[C@H]([C@@H](O)CO)[C@@H](OP(=O)([O-])[O-])[C@H](O[C@@H]4O[C@H]([C@H](O)CO[C@H]5O[C@H]([C@@H](O)CO)[C@@H](O)[C@H](O)[C@@H]5O)[C@@H](OP(=O)([O-])[O-])[C@H](O[C@H]5O[C@H](CO[C@H]6O[C@H](CO)[C@H](O)[C@H](O)[C@H]6O)[C@@H](O)[C@H](O[C@H]6O[C@H](CO)[C@@H](O)[C@H](O)[C@H]6O[C@H]6O[C@H](CO[C@H]7OC([C@@H](O)CO[C@H]8O[C@@H](CO[C@@H]9O[C@@H](CO)[C@H](O)[C@@H](O)[C@@H]9O)[C@H](O)[C@@H](O[C@H]9O[C@H](C)[C@@H](O)[C@H](O[C@@H]%10O[C@@H](CO[C@H]%11O[C@H]([C@@H](O)CO)[C@@H](O)[C@@H]%11O[C@@H]%11O[C@@H](CO[C@@H]%12O[C@@H](CO)[C@H](O)[C@@H](O)[C@@H]%12O)[C@H](O)[C@@H](O[C@H]%12O[C@H](C)[C@@H](O)[C@H](O[C@@H]%13O[C@@H](CO[C@H]%14O[C@H]([C@@H](O)CO)[C@@H](O)[C@@H]%14O[C@@H]%14O[C@@H](CO[C@@H]%15O[C@@H](CO)[C@H](O)[C@@H](O)[C@@H]%15O)[C@H](O)[C@@H](O[C@H]%15O[C@H](C)[C@@H](O)[C@H](O[C@@H]%16O[C@@H](CO[C@H]%17O[C@H]([C@@H](O)CO)[C@@H](O)[C@@H]%17O[C@@H]%17O[C@@H](CO[C@@H]%18O[C@@H](CO)[C@H](O)[C@@H](O)[C@@H]%18O)[C@H](O)[C@@H](O[C@H]%18O[C@H](C)[C@@H](O)[C@H](O[C@@H]%19O[C@@H](CO[C@H]%20O[C@H]([C@@H](O)CO)[C@@H](O)[C@@H]%20O)[C@H](O)[C@@H](O)[C@@H]%19O)[C@@H]%18OC(C)=O)[C@@H]%17NC(C)=O)[C@H](O)[C@@H](O)[C@@H]%16O)[C@@H]%15OC(C)=O)[C@@H]%14NC(C)=O)[C@H](O)[C@@H](O)[C@@H]%13O)[C@@H]%12OC(C)=O)[C@@H]%11NC(C)=O)[C@H](O)[C@@H](O)[C@@H]%10O)[C@@H]9OC(C)=O)[C@@H]8NC(C)=O)[C@@H](O)[C@H](O)[C@@H]7O)[C@H](O)[C@H](O)[C@H]6O)[C@H]5O)[C@@H]4O)[C@@H]3O)[C@@H]([C@H](O)CO)O2)[C@H]1OP(=O)([O-])[O-]

The same reaction in each source database:
- ModelSEED: (O16 antigen)x4 core oligosaccharide lipid A [outside] = (O16 antigen)x4 core oligosaccharide lipid A [inside]

Names: O16 antigen (x4) core oligosaccharide lipid A transport (periplasm to extracellular); O16 antigen (x4) core oligosaccharide lipid A transport; O16A4COLIPAtex

Source identifiers: ModelSEED rxn09020
MetaNetX MNXR195523
